Causal activity model. Organism: Saccharomyces cerevisiae S288C.

Other statements:
- CPX-1026 (located in trans-Golgi network) [PMID 17093059]

Gene products: CPX-1026

Model: CPX-1026